MNXR163409: homomethionine N-monooxygenase

Reaction: an L-N,N-dihydroxypolyhomomethionine + [Oxidized NADPH---hemoprotein reductase] + H2O = an L-N-hydroxypolyhomomethionine + [Reduced NADPH---hemoprotein reductase] + O2
Not balanced or not checked.
Compounds:
- an L-N,N-dihydroxypolyhomomethionine (MNXM491476; chebi:134663), C6H12NO4S, charge -1, SMILES CSCCC[C@@H](C(=O)[O-])N(O)O
- [Oxidized NADPH---hemoprotein reductase] (MNXM729103; keggC:C03161)
- H2O (WATER; mnx:WATER), H2O, charge 0, SMILES [H]O[H]
- an L-N-hydroxypolyhomomethionine (MNXM491477; chebi:134660), C6H12NO3S, charge -1, SMILES CSCCC[C@H](NO)C(=O)[O-]
- [Reduced NADPH---hemoprotein reductase] (MNXM728239; keggC:C03024)
- O2 (MNXM735438; chebi:15379), O2, charge 0, SMILES O=O
EC numbers: 1.14.14.42 (homomethionine N-monooxygenase)

The same reaction in each source database:
- KEGG R11648: L-N-Hydroxypolyhomomethionine + [Reduced NADPH---hemoprotein reductase] + Oxygen <=> L-N,N-Dihydroxypolyhomomethionine + [Oxidized NADPH---hemoprotein reductase] + H2O
